CARD19 (chromosome 9 open reading frame 89)
Signalling relations curated in SPIKE. Organism: Homo sapiens.

- Upstream: ATM regulates (effect not stated) CARD19 by phosphorylation [Matsuoka 2007, PMID 17525332]
- Interacts with: BCL10 [PMID 15637807]